Curated chemical-gene interactions, Comparative Toxicogenomics Database
Organism: Rattus norvegicus

The compound affects the secretion of protein:
- Hexb (PMID 7655991)

Compound: Cetirizine (MeSH D017332)
